Organism: multiple species (generic pathway)

Steps (the source gives no order; links and order are inferred where one step's product is used by another), forming a cycle whose starting point here is arbitrary:

Step 1: Transport
Reaction: Na+ + 5HT+ + Cl- → Cl- [cytosol] + Na+ [cytosol] + 5HT+ [cytosol]
Positive regulators: 5HT transporter [cytosol]
Inhibited by: Imipramine [cytosol]
Where:
  5HT transporter: family of Homo sapiens SLC6A4; Bos taurus SLC6A4; Canis lupus familiaris SLC6A4; Macaca mulatta SLC6A4; Mus musculus Slc6a4; Pan troglodytes SLC6A4; Rattus norvegicus Slc6a4
Followed by: step 2

Step 2: Transport
Reaction: 5HT+ [cytosol] → 5HT+
Catalysed by: 5HT vesicular transporter
Inhibited by: reserpine [cytosol]
Where:
  5HT vesicular transporter: family of Homo sapiens SLC18A1, SLC18A2; Anopheles gambiae AGAP004476; Bos taurus SLC18A2; Caenorhabditis elegans cat-1; Drosophila melanogaster Vmat; Macaca mulatta SLC18A2, SLC18A1; Mus musculus Slc18a2, Slc18a1; Pan troglodytes SLC18A2, SLC18A1; Rattus norvegicus Slc18a1, Slc18a2
Followed by: step 3

Step 3: Transport
Reaction: 5HT+ → 5HT+
Positive regulators: SNARE Complex
Where:
  SNARE Complex: family of Homo sapiens SNAP29, SNAP23, STX3, SNAP25, VAMP1, VAMP3, VAMP8, VAMP2; Arabidopsis thaliana SNAP30, SNAP33, SNAP29; Aspergillus nidulans FGSC A4 ANIA_08769; Bos taurus VAMP8, VAMP2, SNAP25, VAMP3, VAMP1; Caenorhabditis briggsae A0AAE9JL12; Caenorhabditis elegans aex-4, snap-29, ric-4, snb-1; Canis lupus familiaris VAMP8; Danio rerio snap25a, vamp8, snap25b, vamp2, stx3b; Drosophila melanogaster Syb, Snap25, Snap29, Snap24, nSyb; Gallus gallus SNAP25; Macaca mulatta STX3, SNAP29, SNAP25, VAMP2, SNAP23, VAMP8; Monodelphis domestica STX3, SNAP25, F6XYX9; Mus musculus Snap29, Vamp1, Vamp3, Snap23, Vamp8, Vamp2, Snap25, Stx3; Ornithorhynchus anatinus SNAP25; Pan troglodytes SNAP29, SNAP23, VAMP2, STX3, VAMP3, SNAP25; Rattus norvegicus Vamp8, Vamp2, Snap29, Stx3, Vamp1, Vamp3; Saccharomyces cerevisiae S288C SNC1, SNC2; Schizosaccharomyces pombe 972h- syb1; Strongylocentrotus purpuratus GeneID_373401
Followed by: step 1, step 4

Step 4: Heterodimer association
Reaction: 5HT+ + Complex (GDP/G-protein/ 5HT4 Receptor) [cytosol] → Complex (GDP/G-protein/ 5HT4 Receptor/5HT+) [cytosol]
Where:
  Complex (GDP/G-protein/ 5HT4 Receptor) = complex of GDP, G-protein, 5HT4 Receptor
  G-protein: family of Homo sapiens GNG2, GNG4, GNG10, GNG3, GNGT2, GNB5, GNB3, GNG7, GNG5, GNG12, GNB2, GNB1, GNB4, GNG8, GNAL; Anopheles gambiae AGAP005912, 1276580, 1277119, AGAP005911, 1281667; Arabidopsis thaliana GB1; Aspergillus nidulans FGSC A4 sfaD; Bos taurus GNB1, GNG12, GNG10, GNG4, GNB3, GNGT2, GNB2, GNG2, GNG7, GNG8, GNB4, GNG3, GNG5; Branchiostoma floridae LOC118430472; Caenorhabditis elegans gpb-2, gpb-1, gsa-1; Canis lupus familiaris LOC119877015, GNG8, GNB4, A0A8I3PWP4, GNB1, GNG3; Cryptococcus deneoformans JEC21 CND03830; Danio rerio gng5, gnb1a, gng3, gnal, gnb5a, gngt2a, gnb1b, gng7, gnb4a, gnb3b, gnb5b, gnb3a; Dictyostelium discoideum gpbA; Dictyostelium purpureum DICPUDRAFT_93216; Drosophila melanogaster Gbeta13F, Gbeta5, Galphas, Galphaf, Gbeta76C; Gallus gallus RCJMB04_22c19, GNB4, GNAL, GNG5, GNB1; Ixodes scapularis Gbeta13F; Macaca mulatta GNB1, GNB3, GNB4, GNB5, GNG7, GNG5, GNG2, GNG4, LOC694289, GNG12; Monodelphis domestica GNB3, A0A5F8HKY5, GNG4, A0A5F8GE23, GNG3, GNG12, GNG8, GNAL, GNB1, GNG10, GNB4; Mus musculus Gng10, Gnb2, Gng12, Gng4, Gng8, Gngt2, Gnas, Gnb3, Gng7, Gng5, Gng3, Gnb4, Gnal, Gnb1, Gnb5, Gng2; Neurospora crassa OR74A gnb-1; Ornithorhynchus anatinus GNB1, GNG2, GNG7, GNG5, GNG4, GNB4; Pan troglodytes GNG10, GNG12, GNB2, GNB4, GNB3, GNG5, GNG4, GNB5, GNG3; Rattus norvegicus Gng12, Gnb3, Gng8, Gnb1, Gnb2, Gng3, Gng7, Gng5; Saccharomyces cerevisiae S288C STE4; Schizosaccharomyces pombe 972h- git5; Sclerotinia sclerotiorum 1980 UF-70 SS1G_03482; Xenopus tropicalis gng2, gng7, gng3
  5HT4 Receptor: family of Homo sapiens HTR4; Bos taurus HTR4; Gallus gallus HTR4; Macaca mulatta HTR4; Mus musculus Htr4; Pan troglodytes HTR4; Rattus norvegicus Htr4
  Complex (GDP/G-protein/ 5HT4 Receptor/5HT+) = complex of 5HT+, G-protein, 5HT4 Receptor, GDP
Followed by: step 5

Step 5: State transition
Reaction: Complex (GDP/G-protein/ 5HT4 Receptor/5HT+) + GTP → Complex (5HT4 Receptor/ 5HT+) + Complex (G-protein/GDP) {active} + GDP
Location: cytosol
Where:
  Complex (5HT4 Receptor/ 5HT+) = complex of 5HT4 Receptor, 5HT+
  Complex (G-protein/GDP) {active} = complex of GTP, G-protein
Followed by: step 6

Step 6: State transition
Reaction: AC → AC {active}
Location: cytosol
Catalysed by: Complex (G-protein/GDP) {active}
Where:
  AC: family of Homo sapiens ADCY2, ADCY7; Bos taurus ADCY7, ADCY2; Macaca mulatta ADCY2, ADCY7; Monodelphis domestica ADCY2; Mus musculus Adcy7, Adcy2; Ornithorhynchus anatinus ADCY2; Pan troglodytes ADCY7; Rattus norvegicus Adcy7, Adcy2
Followed by: step 7

Step 7: State transition
Reaction: ATP → cAMP
Location: cytosol
Catalysed by: AC {active}
Followed by: Effect unknown

Step 8: Transport
Reaction: K+ [cytosol] → K+
Positive regulators: K+ channel {active} [cytosol]
Where:
  K+ channel: family of Homo sapiens KCNK9, KCNK3; Bos taurus KCNK9; Danio rerio kcnk3a; Monodelphis domestica KCNK3; Mus musculus Kcnk3, Kcnk9; Rattus norvegicus Kcnk9, Kcnk3

Genes (31): ADCY2, ADCY7, GNAL, GNB1, GNB2, GNB3, GNB4, GNB5, GNG10, GNG12, GNG2, GNG3, GNG4, GNG5, GNG7, GNG8, GNGT2, HTR4, KCNK3, KCNK9, SLC18A1, SLC18A2, SLC6A4, SNAP23, SNAP25, SNAP29, STX3, VAMP1, VAMP2, VAMP3, VAMP8

Name of the pathway: 5HT4 type receptor mediated signaling pathway
PANTHER Pathway P04376

Outcomes:
- Effect unknown: regulated by: cAMP

No pathway definition